Mmel1 (MGI:MGI:1351603)
Organism: Mus musculus
Type: Gene Ontology causal activity model

Annotated activities:
- Mmel1 has metalloendopeptidase activity [PMID 10542292]
Other statements:
- Mmel1 (located in Golgi apparatus) [PMID 10542292]
- Mmel1 (located in endoplasmic reticulum) [PMID 10542292]
- Mmel1 (located in extracellular region) [PMID 10542292]